PCNA homotrimer
Organism: Rattus norvegicus
Complex Portal accession: CPX-542
Also called: PCNA complex; Proliferating Cell Nuclear Antigen complex; Proliferating Cell Nuclear Antigen
Assembly: Homotrimer

Role in DNA replication, repair, cell-cycle control, and chromatin remodeling. Exists as a double back-to-back homotrimeric ring which encircles double-stranded DNA and slides spontaneously across it. Loaded onto at template-primer junctions synthesized on unwound DNA during S phase in an ATP-dependent process by replication factor C (CPX-472), where it recruits replicative DNA polymerases and stimulates their activity. The process of chromatin assembly is tightly coupled to DNA replication or repair and the double homotrimer allows DNA polymerase delta to binds to one homotrimer whilst the chromatin assembly factor-1 CNOT7 binds to the other (By similarity).

Properties: The homotrimer weighs approximately 100kDa, the double homotrimer 200kDa. The inner cavity of the protein ring has a diameter of about 30 A. The inner surface of the ring has a positive electrostatic potential with as many as 10 positively charged amino acids per subunit protruding from alpha helices inward into the central cavity.

Gene Ontology: PCNA complex (GO:0043626); DNA polymerase processivity factor activity (GO:0030337); DNA binding (GO:0003677); chromatin binding (GO:0003682); damaged DNA binding (GO:0003684); positive regulation of DNA replication (GO:0045740); nucleus (GO:0005634); positive regulation of DNA repair (GO:0045739)

Components:
1. Pcna (DNA sliding clamp PCNA, UniProt P04961), 3 copies

Evidence: biological system reconstruction evidence based on orthology evidence used in manual assertion (ECO:0005544)
References: PMID 15210332